Alanine and Aspartate Metabolism in Escherichia coli O111:H- str. 11128
Subsystem of iECO111_1330, a genome-scale metabolic model of Escherichia coli O111:H- str. 11128. It holds 10 reactions and 13 genes.

reaction | equation | compartment | EC | gene rule | PMID
Alanine racemase | L-Alanine <=> D-Alanine | cytosol | 5.1.1.1 | dadX or alr | -
D-Amino acid dehydrogenase | D-Alanine + FAD + H2O => FADH2 + Ammonium + Pyruvate | cytosol | 1.4.99.1 | dadA | -
L-alanine transaminase | 2-Oxoglutarate + L-Alanine <=> L-Glutamate + Pyruvate | cytosol | 2.6.1.2 | yfbQ or yfdZ | -
Aspartate transaminase | 2-Oxoglutarate + L-Aspartate <=> L-Glutamate + Oxaloacetate | cytosol | 2.6.1.1 | aspC | -
L-asparaginase | L-Asparagine + H2O => L-Aspartate + Ammonium | periplasm | 3.5.1.38, 3.5.5.4, 3.5.1.1 | ansB | -
Valine-pyruvate aminotransferase | 3-Methyl-2-oxobutanoate + L-Alanine => Pyruvate + L-Valine | cytosol | 2.6.1.66 | avtA | -
L-asparaginase | L-Asparagine + H2O => L-Aspartate + Ammonium | cytosol | 3.5.1.38, 3.5.5.4, 3.5.1.1 | ansA or iaaA | -
Asparagine synthase (glutamine-hydrolysing) | L-Aspartate + ATP + L-Glutamine + H2O => AMP + L-Asparagine + L-Glutamate + H+ + Diphosphate | cytosol | 6.3.5.4 | asnB | -
Asparagine synthetase | L-Aspartate + ATP + Ammonium => AMP + L-Asparagine + H+ + Diphosphate | cytosol | 6.3.1.1, 6.3.5.4 | asnA | -
L-aspartase | L-Aspartate => Fumarate + Ammonium | cytosol | 4.3.1.1 | aspA | -

Genes: dadX, alr, yfbQ, yfdZ, ansA, iaaA, ansB, asnB, asnA, aspA, aspC, dadA, avtA